MetaCyc pathway class: Isoquinoline and Benzylisoquinoline Alkaloid Biosynthesis

ModelSEED biochemistry holds 100 reactions in this class.

Broader classes: Alkaloid Biosynthesis; Nitrogen-Containing Secondary Compound Biosynthesis; Secondary Metabolite Biosynthesis

Narrower classes: (S)-reticuline biosynthesis

Pathways whose reactions all fall in this class (13):
- (R)-canadine biosynthesis (2 reactions)
- (S)-reticuline biosynthesis I (13 reactions)
- (S)-reticuline biosynthesis II (8 reactions)
- 4-hydroxyphenylpyruvate biosynthesis (1 reactions)
- berberine biosynthesis (5 reactions)
- bisbenzylisoquinoline alkaloid biosynthesis (4 reactions)
- chelerythrine biosynthesis (11 reactions)
- dehydroscoulerine biosynthesis (3 reactions)
- magnoflorine biosynthesis (3 reactions)
- morphine biosynthesis (21 reactions)
- palmatine biosynthesis (4 reactions)
- papaverine biosynthesis (10 reactions)
- sanguinarine and macarpine biosynthesis (26 reactions)